Pathway figure: PPI networks of DEGs involved in melanogenesis and cell cycle pathways and related biological processes
Paper: Insights into the mechanism underlying feather pattern formation of sex-linked barring in Chinese native chickens. Qian Xue, et al. Poult Sci. 2026 Jul;105(7). PMC13191234, F9
Candidate Homo sapiens genes, from OCR of the figure and alias matching: E2F2, BUB1, MCM4, CCNE2, MAD2L1, CDKN2C, PLK1, CDK2, CDC20, SFN, CDK1, GADD45G, CDKN2A, ADCY8, ADCY3, WEE2, MCM3, ADCY7, MCM5, MCM2, ADCY1, CREB3L3, CREB1, CREB3L2, CCNA1, CDC7, CAMK2A, BCL2, NDC80, CCNA2, CDC45, WNT10A, TCF7, WNT7A, ASIP, TYRP1, EDNRB, SLC24A5, KIT, FZD4, KITLG, KRAS, WNT2B, FZD1, WNT2, DCT, PRKCB, FZD2, WNT3A, WNT6, SOX10, PMEL, LEF1, WNT5A, MC1R, SLC45A2, WNT3, FZD10, OCA2, WNT11, GPR143

Caption: PPI networks of DEGs involved in melanogenesis and cell cycle pathways and related biological processes. Node size indicates connectivity
